Reaction catalysed:
- a ubiquinol + 2 O2 = 2 superoxide + a ubiquinone + 2 H(+)
Rhea reactions: a ubiquinol + 2 O2 = 2 superoxide + a ubiquinone + 2 H(+) (RHEA:29171)
Cofactors recorded on its proteins: heme b (3)

Swiss-Prot proteins (3 in 3 organisms):
- Escherichia coli (strain K12): cybB (P0ABE5)
- Shigella flexneri: cybB (P0ABE6)
- Yersinia pestis: cybB (Q9X6B2)

This is EC 1.10.3.17, superoxide oxidase.
Other names: cytochrome b561
Class: Oxidoreductases (EC 1.-.-.-) > Acting on diphenols and related substances as donors (EC 1.10.-.-) > With oxygen as acceptor (EC 1.10.3.-)
Comments:
- This membrane-bound, di-heme containing enzyme, identified in the bacterium Escherichia coli, is responsible for the detoxification of superoxide in the periplasm.
- In vivo the reaction proceeds in the opposite direction of that shown and produces oxygen.
- Superoxide production was only observed when the enzyme was incubated in vitro with an excess of ubiquinol.
